Reaction: aryl-sulfate sulfohydrolase
KEGG reaction R01243

Equation:
Aryl sulfate + H2O <=> Phenol + Sulfate

Compounds:
* H2O (C00001, H2O)
* Sulfate (C00059, H2SO4)
* Aryl sulfate (C00850, C6H6O4S)
* Phenol (C15584, C6H6O)

Substrate-product pairs:
* Aryl sulfate / Phenol (RC00128)

Enzymes:
* arylsulfatase (type I) (EC 3.1.6.1)

Comment:
* general reaction (see R03980)

Cross-references:
* RHEA: 17264
